Cofilin and Actin Dynamics: Multiple Modes of Regulation and Their Impacts in Neuronal Development and Degeneration
Cofilin and Actin Dynamics: Multiple Modes of Regulation and Their Impacts in Neuronal Development and Degeneration. James R. Bamburg, et al. Cells. 2021 Oct;10(10):2726. PMC8534876, F3

Membrane organization of cofilin regulatory proteins and lipid binding sites. Membranes associated phosphatidylinositol phosphates (PIPs), found in highest concentrations in sphingolipid/cholesterol enriched lipid raft domains, bind both cofilin and serine 3 phospho-cofilin ①, which are released upon activation of PLC. Different isoforms of phospholipase C (PLC) can be activated by receptor tyrosine kinases (RTKs, diagrammed here) or by G-protein coupled receptors (GPCRs) and release diacylglycerol (DAG) and various phosphoinositols. ② Inositol 1,4,5 triphosphate (IP3), released from PI(4,5)P2, (PIP2) is an activator for release of intracellular Ca2+. Both GPCRs and RTKs also activate pathways for stimulating guanine nucleotide exchange factors (GEFS) for activating Rho family GTPases (e.g., Rac1) ③, which work at the plasma membrane to activate PAKs ④ by binding to their autoinhibitory domain to permit autophosphorylation that activates the PAK. Active PAK phosphorylates and activates LIMK1, also membrane bound, to locally inactivate cofilin ⑤. Cofilin phosphorylated on S3 is an activator of phospholipase D1 ⑥, which converts phosphatidylcholine, a major membrane phospholipid, to choline and phosphatidic acid (PA) []. PA can further signal through binding to other membrane proteins, such as those with DOCK domains, to enhance or reduce downstream signaling. The cofilin phosphatase chronophin (CIN) is recruited to the leading edge of cells through a Rac1 ⑦ and PI3-kinase dependent pathway [].

Candidate Homo sapiens genes, from OCR of the figure and alias matching: RAC1, PC, PLD1, SHH
Candidate Mus musculus genes, from OCR of the figure and alias matching: Rac1, pc, Pld1, Shh
